Organism: not recorded
EC: 3.1.3.11
Copies in the complex: 4

Reactions catalysed:
Fructose 1,6-bisphosphate + Water => Fructose 6-phosphate + Phosphate
β-D-Fructose 6-phosphate + Phosphoric acid <=> β-D-Fructose 1,6-bisphosphate + Water

Enzyme or complex: Fructose-1,6-bisphosphatase 1 (Fructose-1,6-bisphosphatase, isoform F, fbp, UniProt C6SV43)